3-oxoadipate CoA-transferase, beta subunit
KEGG ortholog K01032
Symbol: pcaJ
EC: 2.8.3.6

Reactions catalysed:
Succinyl-CoA + 3-Oxoadipate <=> Succinate + 3-Oxoadipyl-CoA (R02990)

Pathways:
Benzoate degradation (map00362)
Metabolic pathways (map01100)
Microbial metabolism in diverse environments (map01120)

Functional classification:
Enzymes > 2. Transferases > 2.8  Transferring sulfur-containing groups > 2.8.3  CoA-transferases > 2.8.3.6  3-oxoadipate CoA-transferase

Cross-references:
COG: COG1788

References:
Parales RE and Harwood CS. Characterization of the genes encoding beta-ketoadipate: succinyl-coenzyme A transferase in Pseudomonas putida. J Bacteriol 174:4657-66 (1992) PMID:1624453
